Organism: Bacillus cereus (strain ZK / E33L)

Member: Phospho-N-acetylmuramoyl-pentapeptide-transferase, gene mraY (BCE33L3672), UniProt Q636B3, EC 2.7.8.13
  UDP-N-acetyl-alpha-D-muramoyl-L-alanyl-gamma-D-glutamyl-meso-2,6-diaminopimeloyl-D-alanyl-D-alanine + di-trans,octa-cis-undecaprenyl phosphate = di-trans,octa-cis-undecaprenyl diphospho-N-acetyl-alpha-D-muramoyl-L-alanyl-D-glutamyl-meso-2,6-diaminopimeloyl-D-alanyl-D-alanine + UMP [RHEA:28386]
  Cofactors: Mg(2+)
  Location: Cell membrane; Multi-pass membrane protein
  Evidence for the pathway: by sequence model
Member: UDP-N-acetylglucosamine 1-carboxyvinyltransferase 1, gene murA1 (BCE33L4987), UniProt Q630W1, EC 2.5.1.7
  phosphoenolpyruvate + UDP-N-acetyl-alpha-D-glucosamine = UDP-N-acetyl-3-O-(1-carboxyvinyl)-alpha-D-glucosamine + phosphate [RHEA:18681]
  Location: Cytoplasm
  Evidence for the pathway: by sequence model
Member: UDP-N-acetylglucosamine 1-carboxyvinyltransferase 2, gene murA2 (BCE33L5034), UniProt Q630R4, EC 2.5.1.7
  phosphoenolpyruvate + UDP-N-acetyl-alpha-D-glucosamine = UDP-N-acetyl-3-O-(1-carboxyvinyl)-alpha-D-glucosamine + phosphate [RHEA:18681]
  Location: Cytoplasm
  Function: Cell wall formation. Adds enolpyruvyl to UDP-N-acetylglucosamine.
  Evidence for the pathway: by sequence model
Member: UDP-N-acetylenolpyruvoylglucosamine reductase 1, gene murB1 (BCE33L3668), UniProt Q636B7, EC 1.3.1.98
  UDP-N-acetyl-alpha-D-muramate + NADP(+) = UDP-N-acetyl-3-O-(1-carboxyvinyl)-alpha-D-glucosamine + NADPH + H(+) [RHEA:12248]
  Cofactors: FAD
  Location: Cytoplasm
  Function: Cell wall formation.
  Evidence for the pathway: by sequence model
Member: UDP-N-acetylenolpyruvoylglucosamine reductase 2, gene murB2 (BCE33L4798), UniProt Q631P8, EC 1.3.1.98
  UDP-N-acetyl-alpha-D-muramate + NADP(+) = UDP-N-acetyl-3-O-(1-carboxyvinyl)-alpha-D-glucosamine + NADPH + H(+) [RHEA:12248]
  Cofactors: FAD
  Location: Cytoplasm
  Function: Cell wall formation.
  Evidence for the pathway: by sequence model
Member: UDP-N-acetylmuramate--L-alanine ligase, gene murC (BCE33L4438), UniProt Q633A2, EC 6.3.2.8
  UDP-N-acetyl-alpha-D-muramate + L-alanine + ATP = UDP-N-acetyl-alpha-D-muramoyl-L-alanine + ADP + phosphate + H(+) [RHEA:23372]
  Location: Cytoplasm
  Function: Cell wall formation.
  Evidence for the pathway: by sequence model
Member: UDP-N-acetylmuramoylalanine--D-glutamate ligase, gene murD (BCE33L3671), UniProt Q636B4, EC 6.3.2.9
  UDP-N-acetyl-alpha-D-muramoyl-L-alanine + D-glutamate + ATP = UDP-N-acetyl-alpha-D-muramoyl-L-alanyl-D-glutamate + ADP + phosphate + H(+) [RHEA:16429]
  Location: Cytoplasm
  Evidence for the pathway: by sequence model
Member: UDP-N-acetylglucosamine--N-acetylmuramyl-(pentapeptide) pyrophosphoryl-undecaprenol N-acetylglucosamine transferase 1, gene murG1 (BCE33L3669), UniProt Q636B6, EC 2.4.1.227
  di-trans,octa-cis-undecaprenyl diphospho-N-acetyl-alpha-D-muramoyl-L-alanyl-D-glutamyl-meso-2,6-diaminopimeloyl-D-alanyl-D-alanine + UDP-N-acetyl-alpha-D-glucosamine = di-trans,octa-cis-undecaprenyl diphospho-[N-acetyl-alpha-D-glucosaminyl-(1->4)]-N-acetyl-alpha-D-muramoyl-L-alanyl-D-glutamyl-meso-2,6-diaminopimeloyl-D-alanyl-D-alanine + UDP + H(+) [RHEA:31227]
  Location: Cell membrane; Peripheral membrane protein; Cytoplasmic side
  Function: Cell wall formation. Catalyzes the transfer of a GlcNAc subunit on undecaprenyl-pyrophosphoryl-MurNAc-pentapeptide (lipid intermediate I) to form undecaprenyl-pyrophosphoryl-MurNAc-(pentapeptide)GlcNAc (lipid intermediate II).
  Evidence for the pathway: by sequence model
Member: UDP-N-acetylglucosamine--N-acetylmuramyl-(pentapeptide) pyrophosphoryl-undecaprenol N-acetylglucosamine transferase 2, gene murG2 (BCE33L4004), UniProt Q634T3, EC 2.4.1.227
  di-trans,octa-cis-undecaprenyl diphospho-N-acetyl-alpha-D-muramoyl-L-alanyl-D-glutamyl-meso-2,6-diaminopimeloyl-D-alanyl-D-alanine + UDP-N-acetyl-alpha-D-glucosamine = di-trans,octa-cis-undecaprenyl diphospho-[N-acetyl-alpha-D-glucosaminyl-(1->4)]-N-acetyl-alpha-D-muramoyl-L-alanyl-D-glutamyl-meso-2,6-diaminopimeloyl-D-alanyl-D-alanine + UDP + H(+) [RHEA:31227]
  Location: Cell membrane; Peripheral membrane protein; Cytoplasmic side
  Function: Cell wall formation. Catalyzes the transfer of a GlcNAc subunit on undecaprenyl-pyrophosphoryl-MurNAc-pentapeptide (lipid intermediate I) to form undecaprenyl-pyrophosphoryl-MurNAc-(pentapeptide)GlcNAc (lipid intermediate II).
  Evidence for the pathway: by sequence model
Member: Glutamate racemase, gene murI (BCE33L4236), UniProt Q633V2, EC 5.1.1.3
  L-glutamate = D-glutamate [RHEA:12813]
  Function: Provides the (R)-glutamate required for cell wall biosynthesis.
  Evidence for the pathway: by sequence model

Pathway: peptidoglycan biosynthesis (cell wall biogenesis) in Bacillus cereus (strain ZK / E33L).
